Pathway: pyruvate fermentation to lactate
Organism: Pan troglodytes (Chimpanzee)

Class: Fermentation

Sub-pathway: (S)-lactate from pyruvate
Step 1 of 1: L-lactate dehydrogenase A chain, gene LDHA, UniProt Q5R1W9, EC 1.1.1.27, 1.1.1.-
  (S)-lactate + NAD(+) <=> pyruvate + NADH + H(+) [RHEA:23444]
  2-oxoglutarate + NADH + H(+) => (S)-2-hydroxyglutarate + NAD(+) [RHEA:57172]
  Location: Cytoplasm
  Function: Interconverts simultaneously and stereospecifically pyruvate and lactate with concomitant interconversion of NADH and NAD(+). Can also use 2-oxoglutarate as substrate and catalyze the reduction of 2-oxoglutarate to L-2-hydroxyglutarate.
  Evidence for the pathway: by similarity
Step 1 of 1: L-lactate dehydrogenase B chain, gene LDHB, UniProt A5A6N7, EC 1.1.1.27
  (S)-lactate + NAD(+) <=> pyruvate + NADH + H(+) [RHEA:23444]
  Location: Cytoplasm. Mitochondrion inner membrane; Peripheral membrane protein
  Function: Interconverts simultaneously and stereospecifically pyruvate and lactate with concomitant interconversion of NADH and NAD(+).
  Evidence for the pathway: by similarity
